Histidine Metabolism in Shigella flexneri 2a str. 2457T
Subsystem of iS_1188, a genome-scale metabolic model of Shigella flexneri 2a str. 2457T. It holds 10 reactions and 9 genes.

reaction | equation | compartment | EC | gene rule | PMID
PRPPS: Phosphoribosylpyrophosphate synthetase | ATP + Alpha-D-Ribose 5-phosphate ⇌ AMP + H+ + 5-Phospho-alpha-D-ribose 1-diphosphate | cytosol | 2.7.6.1 | prsA [S1294] | -
ATPPRT: ATP phosphoribosyltransferase | ATP + 5-Phospho-alpha-D-ribose 1-diphosphate → Diphosphate + 1-(5-Phosphoribosyl)-ATP | cytosol | 2.4.2.17 | hisG [S2202] | -
PRATPP: Phosphoribosyl-ATP pyrophosphatase | H2O + 1-(5-Phosphoribosyl)-ATP → H+ + Diphosphate + 1-(5-Phosphoribosyl)-AMP | cytosol | 3.6.1.31 | hisI [S2209] | -
PRAMPC: Phosphoribosyl-AMP cyclohydrolase | H2O + 1-(5-Phosphoribosyl)-AMP → 1-(5-Phosphoribosyl)-5-[(5-phosphoribosylamino)methylideneamino]imidazole-4-carboxamide | cytosol | 3.5.4.19 | hisI [S2209] | -
PRMICI: 1-(5-phosphoribosyl)-5-[(5-phosphoribosylamino)methylideneamino)imidazole-4-carboxamide isomerase | 1-(5-Phosphoribosyl)-5-[(5-phosphoribosylamino)methylideneamino]imidazole-4-carboxamide ⇌ 5-[(5-phospho-1-deoxyribulos-1-ylamino)methylideneamino]-1-(5-phosphoribosyl)imidazole-4-carboxamide | cytosol | 5.3.1.16 | hisA [S2207] | -
IG3PS: Imidazole-glycerol-3-phosphate synthase | L-Glutamine + 5-[(5-phospho-1-deoxyribulos-1-ylamino)methylideneamino]-1-(5-phosphoribosyl)imidazole-4-carboxamide → 5-Amino-1-(5-Phospho-D-ribosyl)imidazole-4-carboxamide + D-erythro-1-(Imidazol-4-yl)glycerol 3-phosphate + L-Glutamate + H+ | cytosol | 4.1.3.-, 2.4.2.- | hisH [S2206] and hisF [S2208] | -
IGPDH: Imidazoleglycerol-phosphate dehydratase | D-erythro-1-(Imidazol-4-yl)glycerol 3-phosphate → H2O + 3-(Imidazol-4-yl)-2-oxopropyl phosphate | cytosol | 4.2.1.19 | hisB [S2205] | -
HSTPT: Histidinol-phosphate transaminase | L-Glutamate + 3-(Imidazol-4-yl)-2-oxopropyl phosphate → 2-Oxoglutarate + L-Histidinol phosphate | cytosol | 2.6.1.9 | hisC [S2204] | -
HISTP: Histidinol-phosphatase | H2O + L-Histidinol phosphate → L-Histidinol + Phosphate | cytosol | 3.1.3.15 | hisB [S2205] | -
HISTD: Histidinol dehydrogenase | H2O + L-Histidinol + 2 Nicotinamide adenine dinucleotide → 3 H+ + L-Histidine + 2 Nicotinamide adenine dinucleotide - reduced | cytosol | 1.1.1.23 | hisD [S2203] | -

Genes: hisG, hisD, hisB, hisC, hisH, hisF, hisA, prsA, hisI